Organism: Homo sapiens

Regulation collected from pathway and interaction resources:
1. AR (Androgen receptor) regulates transcription of [this gene product] [HTRIdb; PMID 20610535]
2. E2F4 (Transcription factor E2F4) regulates transcription of [this gene product] [HTRIdb; PMID 17531812]
3. FOXP3 (Forkhead box protein P3) regulates transcription of [this gene product] [HTRIdb; PMID 20554955]
4. hsa-miR-421 targets the mRNA of [this gene product] [miRTarBase; PMID 35371319]

Intercellular roles and location: intracellular, plasma membrane, transmembrane

Target: TMEM100
Identifier: Q9NV29
Protein name: Transmembrane protein 100